Organism: Saccharopolyspora erythraea (strain ATCC 11635 / DSM 40517 / JCM 4748 / NBRC 13426 / NCIMB 8594 / NRRL 2338)

Sub-pathway: protein N(6)-(lipoyl)lysine from octanoyl-[acyl-carrier-protein]
Step 2 of 2: Lipoyl synthase, gene lipA (SACE_1626), UniProt A4FA70, EC 2.8.1.8
  [[Fe-S] cluster scaffold protein carrying a second [4Fe-4S](2+) cluster] + N(6)-octanoyl-L-lysyl-[protein] + 2 oxidized [2Fe-2S]-[ferredoxin] + 2 S-adenosyl-L-methionine + 4 H(+) = [[Fe-S] cluster scaffold protein] + N(6)-[(R)-dihydrolipoyl]-L-lysyl-[protein] + 4 Fe(3+) + 2 hydrogen sulfide + 2 5'-deoxyadenosine + 2 L-methionine + 2 reduced [2Fe-2S]-[ferredoxin] [RHEA:16585]
  Cofactors: [4Fe-4S] cluster
  Location: Cytoplasm
  Function: Catalyzes the radical-mediated insertion of two sulfur atoms into the C-6 and C-8 positions of the octanoyl moiety bound to the lipoyl domains of lipoate-dependent enzymes, thereby converting the octanoylated domains into lipoylated derivatives.
  Evidence for the pathway: by sequence model

Pathway: protein lipoylation via endogenous pathway (protein modification) in Saccharopolyspora erythraea (strain ATCC 11635 / DSM 40517 / JCM 4748 / NBRC 13426 / NCIMB 8594 / NRRL 2338).
